Enzyme: PAK1
Species: Mus musculus
Database: iPTMnet
Note: the organism is that of the substrates

Substrates (phosphorylation sites) (4):
- Bad (BCL2-associated agonist of cell death): S112 (UniProt); S136 (UniProt); PMID 10611223
- Mapk4 (mitogen-activated protein kinase 4): S186 (UniProt); PMID 18248330
- Mapk6 (mitogen-activated protein kinase 6): S189 (UniProt); PMID 18720373
- Myl9 (myosin, light polypeptide 9, regulatory): S20 (UniProt); PMID 17015463
